References for The Prokaryotic Molybdopterin-containing Oxidoreductase (PMO) Family (TC 5.A.3)
============================================================

Blasco, F., C. Iobbi, J. Ratouchniak, V. Bonnefoy, and M. Chippaux. (1990). Nitrate reductases of Escherichia coli: sequence of the second nitrate reductase and comparison with that encoded by the narGHJI operon. Mol. Gen. Genet. 222: 104-111.
Dhouib, R., D.S. Othman, V. Lin, X.J. Lai, H.G. Wijesinghe, A.T. Essilfie, A. Davis, M. Nasreen, P.V. Bernhardt, P.M. Hansbro, A.G. McEwan, and U. Kappler. (2016). A Novel, Molybdenum-Containing Methionine Sulfoxide Reductase Supports Survival of in an Model of Infection. Front Microbiol 7: 1743.
Gennis, R.B. and V. Stewart. (1996). Respiration. In F.C. Neidhardt et al. (eds), Escherichia coli and Salmonella. Cellular and Molecular Biology, 2nd ed. Washington, DC: ASM Press, pp. 217-261.
Ghosh, S. and A. Bagchi. (2015). Comparative analysis of the mechanisms of sulfur anion oxidation and reduction by dsr operon to maintain environmental sulfur balance. Comput Biol Chem 59PtA: 177-184.
Gon, S., J.C. Patte, V. Méjean, and C. Iobbi-Nivol. (2000). The torYZ (yecK bisZ) operon encodes a third respiratory trimethylamine N-oxide reductase in Escherichia coli. J. Bacteriol. 182: 5779-5786.
Guiral, M., P. Tron, C. Aubert, A. Gloter, C. Iobbi-Nivol, and M.T. Giudici-Orticoni. (2005). A membrane-bound multienzyme, hydrogen-oxidizing, and sulfur-reducing complex from the hyperthermophilic bacterium Aquifex aeolicus. J. Biol. Chem. 280: 42004-42015.
Heinzinger, N.K., S.Y. Fujimoto, M.A. Clark, M.S. Moreno, and E.L. Barrett. (1995). Seqence analysis of the phs operon in Salmonella typhimurium and the contribution of thiosulfate reduction to anaerobic energy metabolism. J. Bacteriol. 177: 2813-2820.
Johnson, H.A., D.A. Pelletier, and A.M. Spormann. (2001). Isolation and characterization of anaerobic ethylbenzene dehydrogenase, a novel Mo-Fe-S enzyme. J Bacteriol. 183: 4536-4542.
Jormakka, M., S. Tornroth, B. Byrne, and S. Iwata. (2002). Molecular basis of proton motive force generation: structure of formate dehydrogenase-N. Science 295: 1863-1868.
Lubitz, S.P. and J.H. Weiner. (2003). The Escherichia coli ynfEFGHI operon encodes polypeptides which are paralogues of dimethyl sulfoxide reductase (DmsABC). Arch. Biochem. Biophys. 418: 205-216.
Mejean, V., C. Iobbi-Nivol, M. Lepelletier, G. Giordano, M. Chippaux, and M.C. Pascal. (1994). TMAO anaerobic respiration in Escherichia coli: involvement of the tor operon. Mol. Microbiol. 11: 1169-1179.
Müller, J.A. and S. DasSarma. (2005). Genomic analysis of anaerobic respiration in the archaeon Halobacterium sp. strain NRC-1: dimethyl sulfoxide and trimethylamine N-oxide as terminal electron acceptors. J. Bacteriol. 187: 1659-1667.
Pereira, P.M., M. Teixeira, A.V. Xavier, R.O. Louro, and I.A. Pereira. (2006). The Tmc complex from Desulfovibrio vulgaris hildenborough is involved in transmembrane electron transfer from periplasmic hydrogen oxidation. Biochemistry 45: 10359-10367.
Pierson, D.E. and A. Campbell. (1990). Cloning and nucleotide sequence of bisC, the structural gene for biotin sulfoxide reductase in Escherichia coli. J. Bacteriol. 172: 2194-2198.
Rhee, S.K. and G. Fuchs. (1999). Phenylacetyl-CoA:acceptor oxidoreductase, a membrane-bound molybdenum-iron-sulfur enzyme involved in anaerobic metabolism of phenylalanine in the denitrifying bacterium Thauera aromatica. Eur. J. Biochem. 262: 507-515.
Richardson, D. and G. Sawers. (2002). Structural biology. PMF through the redox loop. Science 295: 1842-1843.
Rothery, R.A., G.J. Workun, and J.H. Weiner. (2008). The prokaryotic complex iron-sulfur molybdoenzyme family. Biochim. Biophys. Acta. 1778: 1897-1929.
Saier, M.H., Jr. (1987). Enzymes in Metabolic Pathways. A Comparative Study of Mechanism, Structure, Evolution, and Control. New York, NY: Harper and Row.
Simon, J., R.J. van Spanning, and D.J. Richardson. (2008). The organisation of proton motive and non-proton motive redox loops in prokaryotic respiratory systems. Biochim. Biophys. Acta. 1777: 1480-1490.
Stewart, V., Y. Lu, and A.J. Darwin. (2002). Periplasmic nitrate reductase (NapABC enzyme) supports anaerobic respiration by Escherichia coli K-12. J. Bacteriol. 184: 1314-1323.
Stoffels L., Krehenbrink M., Berks BC. and Unden G. (2012). Thiosulfate reduction in Salmonella enterica is driven by the proton motive force. J Bacteriol. 194(2):475-85.
Unden, G. and J. Bongaerts. (1997). Alternative respiratory pathways of Escherichia coli: energetics and transcriptional regulation in response to electron acceptors. Biochim. Biophys. Acta 1320: 217-234.
Weiner, J.H., R.A. Rothery, D. Sambasivarao, and C.A. Trieber. (1992). Molecular analysis of dimethylsulfoxide reductase: a complex iron-sulfur molybdoenzyme of Escherichia coli. Biochim. Biophys. Acta 1102: 1-18.